Ngamma-Monomethyl-L-arginine (cpd02418) in ModelSEED biochemistry

formula C7H17N4O2, charge 1, mass 189.0; SMILES C[NH+]=C(N)NCCC[C@H]([NH3+])C(=O)[O-]; InChIKey NTNWOCRCBQPEKQ-YFKPBYRVSA-O

Synonyms: N6-methyl-L-arginine; L-N6-methyl-L-arginine; L-NG-methylarginine; L-NMA; N(G)-Monomethyl-L-arginine; N(omega)-Methyl-L-arginine; N(omega)-methyl-L-arginine; N(omega)-methyl-L-arginine zwitterion(1+)

KEGG C03884; MetaCyc N-METHYLARGININE; ChEBI 114953

Formed in:
- S-Adenosyl-L-methionine + L-Arginine <=> S-Adenosyl-homocysteine + H+ + Ngamma-Monomethyl-L-arginine (rxn54726)
Consumed in:
- H2O + Ngamma-Monomethyl-L-arginine => Methanamine + Citrulline (rxn49669)
- 2 NADH + 3 O2 + H+ + Ngamma-Monomethyl-L-arginine => 3 H2O + 2 NAD + N(delta)-hydroxy-N(omega)-methyl-N(omega)-nitroso-L-citrulline (rxn56653)
- NADH + O2 + H+ + Ngamma-Monomethyl-L-arginine => H2O + NAD + N(delta)-hydroxy-N(omega)-methyl-L-arginine (rxn56654)